Glycerophospholipid metabolism in Bordetella pertussis (strain Tohama I / ATCC BAA-589 / NCTC 13251)

Class: Membrane lipid metabolism

Member: Glycerol-3-phosphate dehydrogenase [NAD(P)+], gene gpsA (BP0603), UniProt Q7VS47, EC 1.1.1.94
  dihydroxyacetone phosphate + NADH + H(+) => sn-glycerol 3-phosphate + NAD(+) [RHEA:11092]
  dihydroxyacetone phosphate + NADPH + H(+) => sn-glycerol 3-phosphate + NADP(+) [RHEA:11096]
  Location: Cytoplasm
  Function: Catalyzes the reduction of the glycolytic intermediate dihydroxyacetone phosphate (DHAP) to sn-glycerol 3-phosphate (G3P), the key precursor for phospholipid synthesis.
  Evidence for the pathway: by sequence model
